Organism: Homo sapiens

Receptors in cell-cell communication lists:
LRP5 (Low-density lipoprotein receptor-related protein 5): listed by ConnectomeDB2025; PMID 37166989
LRP6 (Low-density lipoprotein receptor-related protein 6): listed by ConnectomeDB2025; PMID 37166989
LRP8 (Low-density lipoprotein receptor-related protein 8): listed by ConnectomeDB2025; PMID 37435859

Ligand: SELENOP
Protein name: Selenoprotein P